Phosphopantothenoylcysteine decarboxylase subunit SIS2 (SIS2, YKR072C, UniProt P36024); also called Halotolerance protein HAL3, Sit4 suppressor 2

Organism: Saccharomyces cerevisiae S288C
General function: response to salt stress
Specific function: Component of the phosphopantothenoylcysteine decarboxylase (PPCDC) involved in the coenzyme A synthesis. Acts as an inhibitory subunit of protein phosphatase PPZ1, which is involved in many cellular processes such as G1-S transition or salt tolerance. Also modulates the expression of the ENA1 ATPase.

Reactions
4-Phosphopantothenoylcysteine + hydron => Carbon dioxide + 4'-phosphopantetheine

Pathways
beta-Alanine metabolism (PW002381); beta-Alanine metabolism (ec00410)

Metabolites
4-Phosphopantothenoylcysteine; hydron; Carbon dioxide; 4'-phosphopantetheine

Gene Ontology
Function: regulation of mitotic cell cycle; response to salt stress; nucleus; cytoplasm; CoA-synthesizing protein complex; phosphopantothenoylcysteine decarboxylase complex; phosphopantothenoylcysteine decarboxylase activity; protein phosphatase inhibitor activity; coenzyme A biosynthetic process